NFAT5/REDD1/mTOR/Notch pathway model
Nuclear factor of activated T-cells 5 increases intestinal goblet cell differentiation through an mTOR/Notch signaling pathway. Yuning Zhou, et al. Mol Biol Cell. 2014 Sep 15;25(18):2882-2890. PMC4161521, F6

NFAT5/REDD1/mTOR/Notch pathway model. REDD1 is proposed to inhibit mTORC1 by displacing TSC2 from the 14-3-3 binding protein, allowing TSC2 to inhibit mTORC1. Activation of NFAT5 increases REDD1 expression resulting in inhibition of mTORC1 signaling, leading to decreased Notch signaling and an increase of goblet cell differentiation.

Possible Homo sapiens genes, matched automatically to the figure's text: NFAT5, TSC2, TSC1
Possible Mus musculus genes, matched automatically to the figure's text: Nfat5, Tsc2, Tsc1
